KLHL25: pathway-derived functional interactions
Reactome functional interaction network. Organism: Homo sapiens.

- KLHL25 is acted on by [catalysis] COPS2, COPS3, COPS4, COPS5, COPS6, COPS7A, COPS7B, COPS8, GPS1.
- KLHL25 is functionally linked, without direction, to [same complex, shared input] CAND1, CCDC22, COMMD1, NEDD8, UBE2M.
- KLHL25 is functionally linked, without direction, to [same complex] CUL3, RBX1.